ATG21 (SGD:S000006021)
Organism: Saccharomyces cerevisiae S288C
Type: Gene Ontology causal activity model

Annotated activities:
- ATG21 acts in protein localization to phagophore assembly site (input ATG16) [mutant phenotype: PMID 25691244]
- ATG21 acts in cytoplasm to vacuole targeting by the Cvt pathway [mutant phenotype: PMID 16876790]
- ATG21 acts in protein localization to phagophore assembly site (input ATG8) [mutant phenotype: PMID 15155809, PMID 25691244]
- ATG21 acts in autophagy of mitochondrion [mutant phenotype: PMID 19793921]
- ATG21 acts in macroautophagy [mutant phenotype: PMID 15194695]
- ATG21 acts in vesicle organization [mutant phenotype: PMID 15155809]
- ATG21 acts in protein lipidation [mutant phenotype: PMID 15155809]
- ATG21 acts in piecemeal microautophagy of the nucleus [mutant phenotype: PMID 18701704]
- ATG21 has phosphatidylinositol-3,5-bisphosphate binding [direct assay: PMID 15103325]
- ATG21 has phosphatidylinositol-3-phosphate binding [direct assay: PMID 16876790]
- ATG21 has phosphatidylinositol-4-phosphate binding [direct assay: PMID 15155809]
Other statements:
- ATG21 (located in cytosol) [direct assay: PMID 11852075]
- ATG21 (located in endosome) [direct assay: PMID 18769150]
- ATG21 (located in fungal-type vacuole membrane) [high throughput direct assay: PMID 26928762]
- ATG21 (located in phagophore assembly site) [mutant phenotype: PMID 25691244]